Spo0A (Stage 0 sporulation protein A, spo0A, UniProt P06534)

Organism: Bacillus subtilis subsp. subtilis str. 168

Function:
May play the central regulatory role in sporulation. It may be an element of the effector pathway responsible for the activation of sporulation genes in response to nutritional stress. Spo0A may act in concert with Spo0H (a sigma factor) to control the expression of some genes that are critical to the sporulation process. Repressor of abrB, activator of the spoIIa operon. Binds the DNA sequence 5'-TGNCGAA-3' (0A box).

Regulation:
Spo0A activates (+) Spo0F